NR1H2: innate immunity interactions
Curated in InnateDB. Organism: Homo sapiens.

VDR physically associates with NR1H2 (physical association). two hybrid, PMID 15604093